Possible Homo sapiens genes, matched automatically to the figure's text: MPHOSPH8, PIK3CA, PIK3CB, PIK3CD, PIK3CG, PIK3R3, PIK3R4, PIK3R5, PIK3R6, PIK3R1, PIK3R2, AKT1, AKT2, AKT3, HYCC1

Caption: Schematic illustration of the regulatory mechanism of miR-576-3p/MPP8 axis via the PI3K/Akt pathway in HCC cells, created with BioRender.com. MPP8, M-phase phosphoprotein 8; HCC, hepatocellular carcinoma; P, phosphorylated
Paper: miR‑576‑3p/M‑phase phosphoprotein 8 axis regulates the malignant progression of hepatocellular carcinoma cells via the PI3K/Akt signaling pathway. Nannan Zhang, et al. Oncol Lett. 2024 Jul;28(1). PMC11130756, F6
Pathway figure: The regulatory mechanism of miR-576-3p/MPP8 axis via the PI3K/Akt pathway in HCC cells, created with BioRender
